JAMET_SPGS_5-11-DAY-HYPOCOTYL_HIGH_UP
Arabidopsis thaliana, PlantGSEA

Up- regulated Secretory Pathway Genes (SPGs) with moderate or high levels of transcripts in 5- and 11-day-old hypocotyls (File 3 PubmedID:19878582)

Collection: Literature

Genes (156):
AGP9, AT3G11780, AT3G17520, AT3G22620, AT1G27520, AT1G07080, AT2G38390, ENODL1, AT4G30450, SDF2, DIR6, AT3G53980, AT1G77350, MSRB3, AT1G02816, AT1G43580, AT5G47550, AT5G61820, AT2G14900, AT4G14420, KTI1, AT1G55260, AT5G38980, AT5G19590, AT5G58090,
WAV2, AT3G03330, AT1G48440, AT5G01800, AT1G17860, PLMT, AT4G16500, AT1G08800, AT5G36290, AT1G08210, AT1G72230, AT1G36980, M17, TBL36, AT1G78040, ENODL17, AT1G68220, XTH24, AT5G40960, GRP3S, AGP22, AT5G03460, AT1G28580, AT3G15480, AT2G41470,
PAP8, GASA4, AT5G58375, AT4G25260, AT4G16980, NFD2, AT2G45180, AGP1, LLG1, AT5G05960, AT1G61740, AT4G38080, AT5G45670, AT1G21680, BGLU18, AT1G28400, AT3G52360, AT1G71950, TMKL1, PAP18, EXPA1, RNS2, AT3G45040, ENODL19, AACT1,
AT4G09530, AT5G43460, AT4G30660, AT1G69980, AT2G42390, ENODL18, AT4G31130, AT2G31090, BETAG4, AT1G55240, AT2G24040, RNS3, TI1, AT5G62200, AT5G18630, AT4G01985, LTPG1, AGP26, PDCB4, AGP15, AT3G07460, BGLU11, AT3G01950, AGP12, AT5G66390,
PME1, AT4G02370, LTPG2, AT3G51730, AT3G44100, RGF6, AT1G67785, AT2G32380, MPL1, PDF2.1, AT4G24780, AT3G18280, AT1G09460, GRP-3, AT5G18850, GASA6, PAP85, AT1G78895, AT1G21670, DIN2, AT1G65720, AT2G34250, EMB3012, CuAO1, EXL3,
AT5G17190, AT2G05540, AT3G61820, AT5G26740, PSK4, CID8, AT5G58640, AT1G62240, AT2G16005, AT1G27930, AT2G35850, AT5G01075, CYS2, AGP24, EXPB3, AT3G24480, AT2G27385, AT3G21360, GRP9, TET11, AT5G46730, AT2G28490, XYP2, AT5G14105, ATOZI1,
AT1G51890, AGP20, EXPA6, TIM44-1, AGP4, AT4G36010
